Alveoli_Bronchi_2comp_0 (Physiome JSim model)

MODEL NUMBER: 0073 MODEL NAME: Alveoli_Bronchi_2comp SHORT DESCRIPTION: Airflow from atmosphere to Bronchi to Alveoli modeled with 2 compartments. FIGURE:
Pair Rbr Fbr Pbr Ralv Falv Palv \ \ \ \ \ \ \ .-----^^^^^----->-------.------^^^^^---->-------. | | | | | | /---\ | | | P | _____ _____ \---/ _____ _____ | | \ | \ | | Com_br | Com_alv | | | | | | | | | .-----------------------.-----------------------. | ----- --- . LEGEND:
C ^ || _____ C or CCCCC = Inertance < > = direction of flow || or _____ = Compliance C v ||
> | ----- 0 = Junction ^^^^ or > = Resistance .|| or --- = Ground > | .
_ || >| or |< or ^ or _ = diode (1-way valve) VE = Varying elastance v ||
: = indicates a labeling arrow, not a path of flow
/---\ | | P | = Pressure driver -- \-- or / = switch \---/ |
DETAILED DESCRIPTION: This model represents a simple 2-compartmental respiratory system, one bronchi compartment and one alveoli compartment. This model is driven by external pressure (Psource)as with positive pressure ventilation. There is no exchange between alveoli and blood. The fluid (air) is assumed incompressible. Volumes flow forward and back through air, bronchi (Vbr), and alveoli (Valv).
The transport of material in the flow is handled for positive and negative flow by changing the equations using switches. We set switches (Xb and Xa) in accord with flow direction. Flow from air to bronchi or from bronchi to alveoli is positive flow (Xb=1, Xa=1). Flow from alveoli to bronchi or from bronchi to air is negative flow (Xb=0, Xa=0).
SHORTCOMINGS/GENERAL COMMENTS: - In the reference there are two parallel alveolar compartments but in this model there is only one alveoli compartment.
KEY WORDS: Respiratory, Alveoli, Bronchi, Compartmental, Respiratory mechanics, airway mechanics
REFERENCES: K. R. Lutchen and G. M. Saidel, Estimation of mechanical parameters in multicompartment models applied to normal and obstructed lungs during tidal breathing, IEEE Trans. Biomed. Eng., vol. BME-33, no. 9, pp. 878-887, Sept. 1986.
REVISION HISTORY: Original Author : JBB Date: ? Revised by : Feng Gao Date: 06/23/2008 Revision: 1) Changed parameters and name 2) Formated using standard template 3) Added and formated the plots Revised by : BEJ Date: 10/27/09 Revision: 1) Update format for publishing on web site.
This software was developed with support from NIH grant HL073598. Please cite this grant in any publication for which this software is used and send one reprint to the address given above.


Rules and equations
- d(Vbr)/dt = Fbr - Falv
- Falv = (Pbr - Palv) / Ralv
- Fbr = (Pair - Pbr) / Rbr
- Calv = Qalv / Valv
- Cbr = Qbr / Vbr
- d(Qalv)/dt = Falv * (Cbr * Xa + Calv * (1 - Xa))
- d(Qbr)/dt = Fbr * (Cair * Xb + Cbr * (1 - Xb)) + Falv * (Calv * (Xa - 1) - Cbr * Xa)
- Xa = {1 if Falv > 0; otherwise 0}
- Xb = {1 if Fbr > 0; otherwise 0}
- Palv = {(Valv - Valv_0) / Com_alv if Valv > Valv_0; otherwise (1 - (Valv_0 / Valv)^beta) * Valv_0 / (beta * Com_alv)}
- Pbr = {(Vbr - Vbr_0) / Com_br if Vbr > Vbr_0; otherwise (1 - (Vbr_0 / Vbr)^beta) * Vbr_0 / (beta * Com_br)}
- Pair = Pamp * Psource
- d(Valv)/dt = Falv

Parameters
Vbr_0 = 150 ml; Ralv = 0.002 mmHg*sec/ml; Rbr = 0.002 mmHg*sec/ml; Pamp = 1; Vbr ml; Com_alv = 50 ml/mmHg; Calv0 = 0 mmol/ml; Valv ml; Qbr mmol; Com_br = 1 ml/mmHg; beta = 1; Valv_0 = 3000 ml
Cair mmol/ml; Qalv mmol; Cbr0 = 0 mmol/ml; Psource mmHg

Initial assignments
- Qalv = Calv0 * Valv_0
- Qbr = Cbr0 * Vbr_0
- Valv = Valv_0
- Vbr = Vbr_0